Visceral adipose tissue
Organism: Homo sapiens
Source: UniProt tissue, tissue

Members (3):
- NOCT, OSBPL11, PLIN1